Organism: Staphylococcus aureus (strain bovine RF122 / ET3-1)

Sub-pathway: 7,8-dihydroneopterin triphosphate from GTP
Step 1 of 1: GTP cyclohydrolase FolE2, gene folE2 (SAB0516c), UniProt Q2YS98, EC 3.5.4.16
  GTP + H2O = 7,8-dihydroneopterin 3'-triphosphate + formate + H(+) [RHEA:17473]
  Function: Converts GTP to 7,8-dihydroneopterin triphosphate.
  Evidence for the pathway: by sequence model

Pathway: 7,8-dihydroneopterin triphosphate biosynthesis (cofactor biosynthesis) in Staphylococcus aureus (strain bovine RF122 / ET3-1).
